Organism: Brucella abortus (strain S19)

Sub-pathway: N-formimidoyl-L-glutamate from L-histidine
Step 1 of 3: Histidine ammonia-lyase, gene hutH (BAbS19_II02890), UniProt B2SD96, EC 4.3.1.3
  L-histidine = trans-urocanate + NH4(+) [RHEA:21232]
  Location: Cytoplasm
  Evidence for the pathway: by sequence model
Step 2 of 3: Urocanate hydratase, gene hutU (BAbS19_II02870), UniProt B2SD94, EC 4.2.1.49
  4-imidazolone-5-propanoate = trans-urocanate + H2O [RHEA:13101]
  Cofactors: NAD(+)
  Location: Cytoplasm
  Evidence for the pathway: by sequence model
Step 3 of 3: Imidazolonepropionase, gene hutI (BAbS19_II02900), UniProt B2SD97, EC 3.5.2.7
  4-imidazolone-5-propanoate + H2O = N-formimidoyl-L-glutamate [RHEA:23660]
  Cofactors: Zn(2+), Fe(3+)
  Location: Cytoplasm
  Evidence for the pathway: by sequence model

Pathway: L-histidine degradation into L-glutamate (amino-acid degradation) in Brucella abortus (strain S19).
